N-acetylneuraminate degradation in Clostridium acetobutylicum (strain ATCC 824 / DSM 792 / JCM 1419 / IAM 19013 / LMG 5710 / NBRC 13948 / NRRL B-527 / VKM B-1787 / 2291 / W)

Class: Amino-sugar metabolism

Sub-pathway: D-fructose 6-phosphate from N-acetylneuraminate
Step 5 of 5: Glucosamine-6-phosphate deaminase, gene nagB (CA_C0187), UniProt Q97MK9, EC 3.5.99.6
  alpha-D-glucosamine 6-phosphate + H2O = beta-D-fructose 6-phosphate + NH4(+) [RHEA:12172]
  Evidence for the pathway: by sequence model
